(10bR,4aS)-oxomaritinamine (cpd35520) in ModelSEED biochemistry

formula C16H20NO3, charge 1, mass 273.331; SMILES COc1cc2c(cc1O)C[NH+]1CC[C@@]23CCC(=O)C[C@H]13; InChIKey PYHUCQARENXJND-HOTGVXAUSA-O

Synonyms: (10bR,4aS)-oxomaritidine

MetaCyc CPD-19444; ChEBI 146208

Formed in:
- Acceptor + maritinamine <=> Donor-H2 + (10bR,4aS)-oxomaritinamine (rxn43889)
Consumed in:
- NADP + (10bR,4aS)-oxomaritinamine <=> NADPH + H+ + (4aS,10bR)-noroxomaritidine (rxn41895)